Ligand: SRGN
Organism: Homo sapiens
Protein name: Serglycin

Receptors in cell-cell communication lists:
CD44 (CD44 antigen): listed by Cellinker (via LIANA)